# PdxR - Clostridia-3

Organism: Clostridia-3
Source: RegPrecise 3
Regulator type: Transcription factor
Genomes: Dorea formicigenerans ATCC 27755 (2 genes); Dorea longicatena DSM 13814 (4 genes); Clostridium scindens ATCC 35704 (3 genes); Ruminococcus gnavus ATCC 29149 (3 genes); Clostridium bolteae ATCC BAA-613 (3 genes); Ruminococcus lactaris ATCC 29176 (3 genes); Bryantella formatexigens DSM 14469 (1 genes); Bacteroides pectinophilus ATCC 43243 (1 genes); Clostridium nexile DSM 1787 (2 genes); Eubacterium rectale ATCC 33656 (1 genes); Eubacterium eligens ATCC 27750 (2 genes); Roseburia intestinalis L1-82 (3 genes); Blautia hansenii DSM 20583 (1 genes); Clostridiales bacterium 1_7_47_FAA (3 genes)
Most common sites: AACTGGCTT-(15)-AACTGGATA-(8)-ATACCAGTT, AACTGGCCT-(15)-AACTGGCTG-(8)-CATCCACTT, AACTGGTAT-(15)-AACTGGCTC-(8)-ATGCCACTA, AACTGGTAT-(15)-AACTGGATG-(8)-ATACCAGAT, AACTGGCCT-(15)-ATCTGGACT-(8)-CATCCACTT, AACTGGACT-(15)-AACTGGACA-(8)-TGACCACTT

Regulated gene orthologs, most conserved first:
- pdxU (Substrate-specific component PdxU of predicted pyridoxin-related ECF transporter): 11 of 14 genomes (DORLON_01651, CLOSCI_00016, RUMGNA_02238, CLOBOL_05306, RUMLAC_01106, BRYFOR_03586, BACPEC_01644, CLONEX_02290, EUBREC_0262, BLAHAN_01809, Cbac1_010100001365)
- pdxS (Pyridoxine biosynthesis glutamine amidotransferase, synthase subunit (EC 2.4.2.-)): 6 of 14 genomes (DORFOR_02364, DORLON_00259, RUMGNA_01775, RUMLAC_01874, EUBELI_20439, ROSINTL182_03666)
- pdxT (Pyridoxine biosynthesis glutamine amidotransferase, glutaminase subunit (EC 2.4.2.-)): 6 of 14 genomes (DORFOR_02363, DORLON_00260, RUMGNA_01774, RUMLAC_01875, EUBELI_20440, ROSINTL182_03665)
- pdxK (Pyridoxal kinase (EC 2.7.1.35)): 3 of 14 genomes (CLOSCI_00017, CLOBOL_04693, Cbac1_010100001360)

Biological process: Pyridoxine biosynthesis
Effector: Pyridoxal-5-phosphate
Regulator family: GntR/MocR
